Compound: 1-Hydroxypyrene
KEGG compound C14519

## Properties
* Formula: C16H10O
* Exact mass: 218.0732
* Mol weight: 218.25

## Reactions
* Pyrene-1,2-oxide <=> 1-Hydroxypyrene (R09170)
* 1-Hydroxypyrene + Oxygen <=> 1-Hydroxypyrene-6,7-oxide + H2O (R09171, EC 1.14.-.-)
* 1-Hydroxypyrene + Oxygen <=> 1-Hydroxypyrene-7,8-oxide + H2O (R09174, EC 1.14.-.-)
* 1-Hydroxypyrene + S-Adenosyl-L-methionine <=> 1-Methoxypyrene + S-Adenosyl-L-homocysteine (R09177, EC 2.1.1.-)
* 1-Hydroxypyrene <=> 1-Pyrenylsulfate (R09181, EC 2.8.2.-)

## Pathways
* Polycyclic aromatic hydrocarbon degradation (map00624)
* Microbial metabolism in diverse environments (map01120)

## Cross-references
* CAS: 5315-79-7
* PubChem: 17395519
* NIKKAJI: J353.424C
